Biosynthesis of equisetin in Fusarium heterosporum

Organism: Fusarium heterosporum (NCBI taxon 42747)
Biosynthetic class: NRPS, Type I; PKS
Locus: KC439347.1
Annotation: completeness unknown, quality questionable.

Compounds
- equisetin: C22H31NO4, 373.2253 Da; SMILES [H][C@@]12C[C@H](C)CC[C@@]1([H])[C@@](C)([C@H](\C=C\C)C=C2)C(\O)=C1\C(=O)[C@H](CO)N(C)C1=O; bioactivity: antibacterial at 4.0 µg/mL; database ids npatlas:NPA013853, pubchem:54684703

Assembly line
Module Unk01 on eqxS (NRPS type1): adenylation selecting serine

Genes, in cluster order
- eqx1 (AGO86668.1): hypothetical protein
- eqxS (AGO86662.1): equisetin synthetase. predicted role: biosynthetic; domain order PKS_KS(Iterative-KS) - PKS_AT - PKS_DH - cMT - PKS_KR - PKS_PP - Condensation_LCL - AMP-binding - PCP - TD
- eqx3 (AGO86663.1): hypothetical protein
- eqxC (AGO86659.1): equisetin enoylreductase. predicted role: biosynthetic, additional; domain order PKS_ER
- eqxD (AGO86665.1): equisetin N-methyltransferase. predicted role: biosynthetic, additional
- eqxR (AGO86667.1): Zn2Cys6 transcription factor
- eqxF (AGO86660.1): putative fungal transcription factor
- eqxG (AGO86666.1): putative MFS transporter. predicted role: transport
- eqx9 (AGO86669.1): vWA domain-containing protein
- eqxH (AGO86661.1): putative cytochrome p450. predicted role: biosynthetic, additional; domains p450
- eqx11 (AGO86664.1): putative SDR family protein

References: PMID 23614392, PMID 15724180, doi:10.3390/md20110656